# Kinobscurinone <=> Stealthin C
KEGG reaction R06672

## Equation
Kinobscurinone <=> Stealthin C

## Compounds
* Kinobscurinone (C12391, C18H10O5)
* Stealthin C (C12392, C18H13NO4)

## Substrate-product pairs
* Kinobscurinone / Stealthin C (RC01663)

## Pathways
* Biosynthesis of type II polyketide products (map01057)

## Comment
* amination
